RHEA:79611: a ganglioside Ac-O-8-GT3 = a ganglioside Ac-O-9-GT3

Left side:
- a ganglioside Ac-O-8-GT3 [N-acetyl-8-O-acetylneuraminosyl-(2→8)-α-N-acetylneuraminosyl-(2→8)-α-N-acetylneuraminosyl-(2→3)-β-D-galactosyl-(1→4)-β-D-glucosyl-(1↔1)-ceramide(3−)]: CHEBI:230476; formula C51H77N4O38R2, charge -3; SMILES *C(=O)N[C@@H](CO[C@@H]1O[C@H](CO)[C@@H](O[C@@H]2O[C@H](CO)[C@H](O)[C@H](O[C@]3(C(=O)[O-])C[C@H](O)[C@@H](NC(C)=O)[C@H]([C@H](O)[C@@H](CO)O[C@]4(C(=O)[O-])C[C@H](O)[C@@H](NC(C)=O)[C@H]([C@H](O)[C@@H](CO)O[C@]5(C(=O)[O-])C[C@H](O)[C@@H](NC(C)=O)[C@H]([C@H](O)[C@@H](CO)OC(C)=O)O5)O4)O3)[C@H]2O)[C@H](O)[C@H]1O)[C@@H](*)O
Right side:
- a ganglioside Ac-O-9-GT3 [α-N-acetyl-9-O-acetylneuraminosyl-(2→8)-N-acetyl-α-neuraminosyl-(2→8)-N-acetyl-α-neuraminosyl-(2→3)-β-D-galactosyl-(1→4)-β-D-glucosyl-(1↔1')-ceramide(3−)]: CHEBI:142349; formula C51H77N4O38R2, charge -3; SMILES [1*][C@@H](O)[C@H](CO[C@@H]1O[C@H](CO)[C@@H](O[C@@H]2O[C@H](CO)[C@H](O)[C@H](O[C@]3(C(=O)[O-])C[C@H](O)[C@@H](NC(C)=O)[C@H]([C@H](O)[C@@H](CO)O[C@]4(C(=O)[O-])C[C@H](O)[C@@H](NC(C)=O)[C@H]([C@H](O)[C@@H](CO)O[C@]5(C(=O)[O-])C[C@H](O)[C@@H](NC(C)=O)[C@H]([C@H](O)[C@H](O)COC(C)=O)O5)O4)O3)[C@H]2O)[C@H](O)[C@H]1O)NC([2*])=O
Reaction SMILES (left to right): *C(=O)N[C@@H](CO[C@@H]1O[C@H](CO)[C@@H](O[C@@H]2O[C@H](CO)[C@H](O)[C@H](O[C@]3(C(=O)[O-])C[C@H](O)[C@@H](NC(C)=O)[C@]([H])([C@H](O)[C@@H](CO)O[C@]4(C(=O)[O-])C[C@H](O)[C@@H](NC(C)=O)[C@]([H])([C@H](O)[C@@H](CO)O[C@]5(C(=O)[O-])C[C@H](O)[C@@H](NC(C)=O)[C@]([H])([C@H](O)[C@@H](CO)OC(C)=O)O5)O4)O3)[C@H]2O)[C@H](O)[C@H]1O)[C@@H](*)O>>[1*][C@@H](O)[C@H](CO[C@@H]1O[C@H](CO)[C@@H](O[C@@H]2O[C@H](CO)[C@H](O)[C@H](O[C@]3(C(=O)[O-])C[C@H](O)[C@@H](NC(C)=O)[C@]([H])([C@H](O)[C@@H](CO)O[C@]4(C(=O)[O-])C[C@H](O)[C@@H](NC(C)=O)[C@]([H])([C@H](O)[C@@H](CO)O[C@]5(C(=O)[O-])C[C@H](O)[C@@H](NC(C)=O)[C@]([H])([C@H](O)[C@H](O)COC(C)=O)O5)O4)O3)[C@H]2O)[C@H](O)[C@H]1O)NC([2*])=O
Status: preliminary, chemically balanced.
Comment: This reaction can occur spontaneously
General form of 1 reaction(s):
- a ganglioside Ac-O-8-GT3(d18:1(4E)) = a ganglioside Ac-O-9-GT3 (d18:1(4E)) (RHEA:79707)

Literature: PMID:18677580
